Organism: Homo sapiens

Receptors in cell-cell communication lists:
1. AR (Androgen receptor): listed by MetaLinksDB; metabolite binding; score 322
2. ESR1 (Estrogen receptor): listed by MetaLinksDB; metabolite binding; score 322
3. ESR2 (Estrogen receptor beta): listed by MetaLinksDB; metabolite binding; score 322
4. ESRRA (Steroid hormone receptor ERR1): listed by MetaLinksDB; metabolite binding; score 322
5. ESRRB (Steroid hormone receptor ERR2): listed by MetaLinksDB; metabolite binding; score 322
6. ESRRG (Estrogen-related receptor gamma): listed by MetaLinksDB; metabolite binding; score 322
7. NR0B1 (Nuclear receptor subfamily 0 group B member 1): listed by MetaLinksDB; metabolite binding; score 322
8. NR0B2 (Nuclear receptor subfamily 0 group B member 2): listed by MetaLinksDB; metabolite binding; score 322
9. NR1H2 (Oxysterols receptor LXR-beta): listed by MetaLinksDB; metabolite binding; score 322
10. NR1H3 (Oxysterols receptor LXR-alpha): listed by MetaLinksDB; metabolite binding; score 322
11. NR1H4 (Bile acid receptor): listed by MetaLinksDB; metabolite binding; score 322
12. NR1I2 (Nuclear receptor subfamily 1 group I member 2): listed by MetaLinksDB; metabolite binding; score 790; metabolite activation
13. NR1I3 (Nuclear receptor subfamily 1 group I member 3): listed by MetaLinksDB; metabolite binding; score 322
14. NR2C1 (Nuclear receptor subfamily 2 group C member 1): listed by MetaLinksDB; metabolite binding; score 322
15. NR2C2 (Nuclear receptor subfamily 2 group C member 2): listed by MetaLinksDB; metabolite binding; score 322
16. NR2E1 (Nuclear receptor subfamily 2 group E member 1): listed by MetaLinksDB; metabolite binding; score 322
17. NR2F1 (COUP transcription factor 1): listed by MetaLinksDB; metabolite binding; score 322
18. NR2F2 (COUP transcription factor 2): listed by MetaLinksDB; metabolite binding; score 322
19. NR2F6 (Nuclear receptor subfamily 2 group F member 6): listed by MetaLinksDB; metabolite binding; score 322
20. NR3C1 (Glucocorticoid receptor): listed by MetaLinksDB; metabolite binding; score 991; metabolite inhibition; metabolite activation
21. NR3C2 (Mineralocorticoid receptor): listed by MetaLinksDB; metabolite binding; score 790; metabolite activation
22. NR6A1 (Nuclear receptor subfamily 6 group A member 1): listed by MetaLinksDB; metabolite binding; score 322
23. PGR (Progesterone receptor): listed by MetaLinksDB; metabolite binding; score 529
24. PPARD (Peroxisome proliferator-activated receptor delta): listed by MetaLinksDB; metabolite binding; score 322
25. PPARG (Peroxisome proliferator-activated receptor gamma): listed by MetaLinksDB; metabolite binding; score 322
26. RARA (Retinoic acid receptor alpha): listed by MetaLinksDB; metabolite binding; score 322
27. RARB (Retinoic acid receptor beta): listed by MetaLinksDB; metabolite binding; score 322
28. RARG (Retinoic acid receptor gamma): listed by MetaLinksDB; metabolite binding; score 322
29. RXRA (Retinoic acid receptor RXR-alpha): listed by MetaLinksDB; metabolite binding; score 322
30. RXRB (Retinoic acid receptor RXR-beta): listed by MetaLinksDB; metabolite binding; score 322
31. RXRG (Retinoic acid receptor RXR-gamma): listed by MetaLinksDB; metabolite binding; score 322
32. THRA (Thyroid hormone receptor alpha): listed by MetaLinksDB; metabolite binding; score 322
33. THRB (Thyroid hormone receptor beta): listed by MetaLinksDB; metabolite binding; score 322
34. VDR (Vitamin D3 receptor): listed by MetaLinksDB; metabolite binding; score 322

Ligand: Budesonide